Organism: Homo sapiens
Source: iPTMnet

Substrates (phosphorylation sites) (4):
- MMP13 (matrix metallopeptidase 13): Y366 (UniProt); PMID 25171405
- ERP29 (endoplasmic reticulum protein 29): Y64 (UniProt); Y66 (UniProt); PMID 25171405
- MMP14 (matrix metallopeptidase 14): Y399 (UniProt); PMID 25171405
- MMP1 (matrix metallopeptidase 1): Y360 (UniProt); PMID 25171405

Enzyme: PKDCC (protein kinase domain containing, cytoplasmic)
